EC 4.2.2.13: exo-(1->4)-alpha-D-glucan lyase (BRENDA)
Reaction: [(1->4)-alpha-D-glucosyl]n+1 = 1,5-Anhydro-D-fructose + [(1->4)-alpha-D-glucosyl]n
Class: Lyases > Carbon-oxygen lyases > Acting on polysaccharides
Synonyms: alpha-(1,4)-Glucan 1,5-anhydro-D-fructose eliminase, alpha-1,4-Glucan exo-lyase, alpha-1,4-Glucan lyase, Dehydratase, alpha-1,4-glucan, Exo-alpha-1,4-glucan lyase, exo-(1,4)-alpha-D-glucan lyase, (1,4)-alpha-D-glucan exo-4-lyase (1,5-anhydro-D-fructose-forming), GLase, Ag111, alpha-1,4-glucan lyase isozyme 1
MetaCyc pathways: glycogen degradation III (via anhydrofructose)

Yu, S.; Pedersen, M. alpha-1,4-Glucan lyase, a new class of starch/glycogen-degrading enzyme. II. Subcellular localization and partial amino-acid sequence (1993), Planta, 191, 137-142.
Organisms: Gracilariopsis lemaneiformis
Localisation: chloroplast stroma

Yu, S.; Christensen, T.M.I.E.; Kragh, K.M.; Bojsen, K.; Marcussen, J. Efficient purification, characterization and partial amino acid sequencing of two alpha-1,4-glucan lyases from fungi (1997), Biochim. Biophys. Acta, 1339, 311-320.
Organisms: Morchella costata, Morchella vulgaris
Substrates and products: Amylopectin -> Glucose + 1,5-anhydro-D-fructose [Morchella costata, Morchella vulgaris]; Glycogen -> ? (best substrate) [Morchella costata, Morchella vulgaris]; Maltosaccharides -> Glucose + 1,5-anhydro-D-fructose [Morchella costata, Morchella vulgaris]; Maltose -> Glucose + 1,5-anhydro-D-fructose [Morchella costata, Morchella vulgaris]; no activity towards glucans with alpha-1,1-linkages, alpha-1,3-linkages or alpha-1,6-linkages [Morchella costata, Morchella vulgaris]
Inhibitors (-): acarbose [Morchella costata]; deoxynojirimycin (with amylopectin or glycogen as substrate) [Morchella costata]; glucose (with amylopectin as substrate. No effect with glycogen as substrate) [Morchella costata]; maltitol (with amylopectin or glycogen as substrate) [Morchella costata]; methyl alpha-glucoside (with glycogen as substrate) [Morchella costata]; PCMB (with amylopectin or glycogen as substrate) [Morchella costata]
Post-translational modification: no glycoprotein (no detectable amount of carbohydrate) [Morchella costata, Morchella vulgaris]
pH optimum: 6.5 [Morchella costata, Morchella vulgaris]
pH range: 4.5-8 (pH 4.5: about 40% of maximal activity, pH 8.0: about 55% of maximal activity) [Morchella costata]; 5-8 (pH 5.0: about 60% of maximal activity, pH 8.0: about 50% of maximal activity) [Morchella vulgaris]
Temperature optimum: 37 °C (amylopectin as substrate) [Morchella costata]; 40 °C (glycogen as substrate) [Morchella costata]; 43 °C (amylopectin as substrate) [Morchella vulgaris]; 48 °C (glycogen as substrate) [Morchella vulgaris]
Temperature range: 25-60 °C (25°C: about 40% of maximal activity, 60°C: about 40% of maximal activity, glycogen as substrate) [Morchella vulgaris]; 25-55 °C (25°C: about 60% of maximal activity, 55°C: about 55% of maximal activity, glycogen as substrate) [Morchella costata]
Stability: glycogen stabilizes at higher temperatures [Morchella costata, Morchella vulgaris]; less than 10% loss of activity by freezing at -20°C overnight and thawing, at a protein concentration of 0.07 mg/ml in 15 mM NaCl [Morchella costata, Morchella vulgaris]
Storage: 4°C, bis-Tris propane-HCl buffer, pH 7.0, stable for several days [Morchella costata, Morchella vulgaris]

Yu, S.; Kenne, L.; Pedersen, M. alpha-1,4-Glucan lyase, a new class of starch/glycogen degrading enzyme. I. Efficient purification and characterization from red seaweeds (1993), Biochim. Biophys. Acta, 1156, 313-320.
Organisms: Gracilaria gracilis, Gracilariopsis lemaneiformis
Substrates and products: Amylopectin -> Glucose + 1,5-anhydro-D-fructose [Gracilariopsis lemaneiformis]; Glycogen -> ? [Gracilariopsis lemaneiformis]; Maltoheptaose -> ? [Gracilariopsis lemaneiformis]; Maltose -> Glucose + 1,5-anhydro-D-fructose [Gracilariopsis lemaneiformis]; Maltotetraose -> ? [Gracilariopsis lemaneiformis]; Pullulan -> ? [Gracilariopsis lemaneiformis]
Specific activity: 93.3 µmol/min/mg [Gracilariopsis lemaneiformis]
Subunits: monomer (1 * 111000, SDS-PAGE) [Gracilariopsis lemaneiformis]
Molecular weight: 98000 Da (gel filtration) [Gracilariopsis lemaneiformis]; 111000 Da (1 * 111000, SDS-PAGE) [Gracilariopsis lemaneiformis]
pH optimum: 2.5-7 (maltose as substrate) [Gracilariopsis lemaneiformis]; 3.5-7.5 (amylopectin as substrate) [Gracilariopsis lemaneiformis]
Temperature optimum: 50 °C (maltose or amylopectin as substrate) [Gracilariopsis lemaneiformis]
Temperature range: 33-65 °C (about 50% of maximal activity at 33°C and 65°C) [Gracilariopsis lemaneiformis]
Thermal stability: 70 °C (in absence of substrate, complete loss of activity after 5 min) [Gracilariopsis lemaneiformis]

Yu, S.; Ahmad, T.; Kenne, L.; Pedersen, M. alpha-1,4-Glucan lyase, a new class of starch/glycogen degrading enzyme. III. Substrate specificity, mode of action, and cleavage mechanism (1995), Biochim. Biophys. Acta, 1244, 1-9.
Organisms: Gracilariopsis lemaneiformis
Molecular weight: 116700 Da (martix-assisted laser desorption mass spectrometry)

Lee, S.S.; Yu, S.; Withers, S.G. Detailed dissection of a new mechanism for glycoside cleavage: alpha-1,4-glucan lyase (2003), Biochemistry, 42, 13081-13090.
Organisms: Gracilariopsis sp.
Substrates and products: 2,4,6-trichlorophenyl alpha-D-glucopyranoside -> ?; 2,4-dinitrophenyl alpha-D-glucopyranoside -> ?; 2,5-dinitrophenyl alpha-D-glucopyranoside -> ?; 2-nitrophenyl alpha-D-glucopyranoside -> ?; 3,4-dinitrophenyl alpha-D-glucopyranoside -> ?; 3,5-dichlorophenyl alpha-D-glucopyranoside -> ?; 3-nitrophenyl alpha-D-glucopyranoside -> ?; 4-chloro-2-nitrophenyl alpha-D-glucopyranoside -> ?; 4-chlorophenyl alpha-D-glucopyranoside -> ?; 4-nitrophenyl alpha-D-glucopyranoside -> ?; 5-fluoro-alpha-D-glucopyranosyl fluoride -> ?; alpha-D-glucopyranosyl fluoride -> ?; phenyl alpha-D-glucopyranoside -> ?
Inhibitors (-): deoxynojirimycin; hydroximinogluconolactam (poor)
Ki: 0.00013 mM for deoxynojirimycin (pH 6.0, 30°C); 1.33 mM for hydroximinogluconolactam (pH 6.0, 30°C)
KM: 0.59 mM for 3,4-dinitrophenyl alpha-D-glucopyranoside (pH 6.0, 30°C); 0.77 mM for 2,4,6-trichlorophenyl alpha-D-glucopyranoside (pH 6.0, 30°C); 2.1 mM for 4-nitrophenyl alpha-D-glucopyranoside (pH 6.0, 30°C); 2.1 mM for 4-chlorophenyl alpha-D-glucopyranoside (pH 6.0, 30°C); 2.2 mM for 3-nitrophenyl alpha-D-glucopyranoside (pH 6.0, 30°C); 2.7 mM for 4-chloro-2-nitrophenyl alpha-D-glucopyranoside (pH 6.0, 30°C); 3.1 mM for 3,5-dichlorophenyl alpha-D-glucopyranoside (pH 6.0, 30°C); 3.8 mM for 2,4-dinitrophenyl alpha-D-glucopyranoside (pH 6.0, 30°C); 4.4 mM for phenyl alpha-D-glucopyranoside (pH 6.0, 30°C); 9.9 mM for 2,5-dinitrophenyl alpha-D-glucopyranoside (pH 6.0, 30°C); 10.7 mM for 5-fluoro-alpha-D-glucopyranosyl fluoride (pH 6.0, 30°C); 11 mM for 2-nitrophenyl alpha-D-glucopyranoside (pH 6.0, 30°C); 27.9 mM for alpha-D-glucopyranosyl fluoride (pH 6.0, 30°C)
kcat: 0.11 s-1 for phenyl alpha-D-glucopyranoside (pH 6.0, 30°C); 0.131 s-1 for 5-fluoro-alpha-D-glucopyranosyl fluoride (pH 6.0, 30°C); 0.4 s-1 for 4-nitrophenyl alpha-D-glucopyranoside (pH 6.0, 30°C); 0.44 s-1 for 4-chlorophenyl alpha-D-glucopyranoside (pH 6.0, 30°C); 0.66 s-1 for 3-nitrophenyl alpha-D-glucopyranoside (pH 6.0, 30°C); 1 s-1 for 2,4,6-trichlorophenyl alpha-D-glucopyranoside (pH 6.0, 30°C); 1.5 s-1 for 3,5-dichlorophenyl alpha-D-glucopyranoside (pH 6.0, 30°C); 1.7 s-1 for 3,4-dinitrophenyl alpha-D-glucopyranoside (pH 6.0, 30°C); 5.3 s-1 for 2-nitrophenyl alpha-D-glucopyranoside (pH 6.0, 30°C); 6.08 s-1 for 3-nitrophenyl alpha-D-glucopyranoside (pH 6.0, 30°C); 6.3 s-1 for 4-chloro-2-nitrophenyl alpha-D-glucopyranoside (pH 6.0, 30°C); 11 s-1 for 2,5-dinitrophenyl alpha-D-glucopyranoside (pH 6.0, 30°C); 27 s-1 for 2,4-dinitrophenyl alpha-D-glucopyranoside (pH 6.0, 30°C); 505 s-1 for alpha-D-glucopyranosyl fluoride (pH 6.0, 30°C)
pH optimum: 4.5
pH range: 3-6.5 (pH 3: about 50% of maximal activity, pH 6.5: about 60% of maximal activity)

Yoshinaga, K.; Fujisue, M.; Abe, J.; Hanashiro, I.; Takeda, Y.; Muroya, K.; Hizukuri, S. Characterization of exo-(1,4)-alpha glucan lyase from red alga Gracilaria chorda. Activation, inactivation and the kinetic properties of the enzyme (1999), Biochim. Biophys. Acta, 1472, 447-454.
Organisms: Gracilariopsis chorda
Substrates and products: amylopectin -> ? (barley amylopectin and potato amylopectin); Glycogen -> ? (rabbit liver glycogen); Maltoheptaose -> ?; Maltohexaose -> ?; maltopentaose -> ?; maltose -> D-glucose + 1,5-anhydro-D-fructose; Maltotetraose -> ?; maltotriose -> ?
Metals and ions: Ca2+ (1.3fold activation)
Inhibitors (-): 1-ethyl-3-(3-dimethylaminopropyl)-carbodiimide hydrochloride; 2,4,6-trinitrobenzene-sulfonyl acid; Cu2+ (10 mM, complete inactivation); Hg2+ (1 mM, complete inactivation); no effect with 1 mM Mg2+, Zn2+, Fe2+ or Co2+; N-bromosuccinimide
KM: 0.03 mM for amylopectin (pH 5.0, 35°C, barley amylopectin or potato amylopectin); 0.03 mM for glycogen (pH 5.0, 35°C, rabbit liver glycogen); 0.1 mM for maltotetraose (pH 5.0, 35°C); 0.1 mM for maltopentaose (pH 5.0, 35°C); 0.1 mM for maltohexaose (pH 5.0, 35°C); 0.1 mM for maltoheptaose (pH 5.0, 35°C); 0.4 mM for maltotriose (pH 5.0, 35°C); 2.3 mM for maltose (pH 5.0, 35°C)
Subunits: x * 100000, SDS-PAGE
Molecular weight: 100000 Da (x * 100000, SDS-PAGE)
Temperature optimum: 45 °C (optimal activity without addition of any salt); 50 °C (optimal activity in presence of 1 mM calcium chloride)
Temperature range: 35-55 °C (35°C: about 50% of maximal activity, 55°C: about 80% of maximal activity, optimal activity in presence of 1 mM calcium chloride); 35-50 °C (35°C: about 70% of maximal activity, 50°C: about 70% of maximal activity, activity without addition of any salt)
Thermal stability: 50 °C (pH 5.0, 20 min, 77% loss of activity without addition of any salt, 49% loss of activity in presence of 1 mM NaCl, 41% loss of activity in presence of 10 mM calcium acetate)
Stability: 1 mM NaCl or 10 mM calcium acetate stabilize against thermal inactivation at 50°C
Names used: GLase

Yu, S.; Refdahl, C.; Lundt, I. Enzymatic description of the anhydrofructose pathway of glycogen degradation; I. Identification and purification of anhydrofructose dehydratase, ascopyrone tautomerase and alpha-1,4-glucan lyase in the fungus Anthracobia melaloma (2004), Biochim. Biophys. Acta, 1672, 120-129.
Organisms: Anthracobia melaloma, Anthracobia melaloma CBS 293.54
Protein: CBS 293.54 [Anthracobia melaloma, Anthracobia melaloma CBS 293.54]
Natural substrates and products: Glycogen -> ? (the enzyme catalyzes the first step of the anhydrofructose pathway) [Anthracobia melaloma, Anthracobia melaloma CBS 293.54]; starch -> ? (the enzyme catalyzes the first step of the anhydrofructose pathway) [Anthracobia melaloma, Anthracobia melaloma CBS 293.54]
Substrates and products: Glycogen -> ? [Anthracobia melaloma, Anthracobia melaloma CBS 293.54]; maltose -> D-glucose + 1,5-anhydro-D-fructose [Anthracobia melaloma, Anthracobia melaloma CBS 293.54]; starch -> ? [Anthracobia melaloma, Anthracobia melaloma CBS 293.54]

Lee, S.S.; Yu, S.; Withers, S.G. alpha-1,4-glucan lyase performs a trans-elimination via a nucleophilic displacement followed by a syn-elimination (2002), J. Am. Chem. Soc., 124, 4948-4949.
Organisms: Gracilariopsis sp.
Substrates and products: alpha-D-glucopyranosyl fluoride -> ?; the enzyme catalyzes the breakdown of alpha-1,4-glucans via a mechanism involving the formation of a covalent glycosyl-enzyme intermediate which then undergoes a syn-elimination; p-nitrophenyl alpha-D-glucopyranoside -> ?
Inhibitors (-): 5-fluoro-beta-L-idopyranosyl fluoride; acarbose (competitive)
Ki: 0.00002 mM for acarbose; 28.3 mM for 5-fluoro-beta-L-idopyranosyl fluoride
KM: 2 mM for p-nitrophenyl alpha-D-glucopyranoside; 28 mM for alpha-D-glucopyranosyl fluoride
kcat: 0.38 s-1 for p-nitrophenyl alpha-D-glucopyranoside; 505 s-1 for alpha-D-glucopyranosyl fluoride
Names used: GLase

Nyvall, P.; Pedersen, M.; Kenne, L.; Gacesa, P. Enzyme kinetics and chemical modification of alpha-1,4-glucan lyase from Gracilariopsis sp. (2000), Phytochemistry, 54, 139-145.
Organisms: Gracilariopsis sp.
Substrates and products: maltose -> D-glucose + 1,5-anhydro-D-fructose (the enzyme degrades alpha-maltose and beta-maltose at different rates)

Yip, V.L.Y.; Withers, S.G. Nature's many mechanisms for the degradation of oligosaccharides (2004), Org. Biomol. Chem., 2, 2707-2713.
Organisms: Gracilariopsis sp.
Reaction and mechanism: [(1->4)-alpha-D-glucosyl]n+1 = 1,5-anhydro-D-fructose + [(1->4)-alpha-D-glucosyl]n (reaction mechanism occurred by an acid-catalysed formation of a covalent glycosyl-enzyme intermediate via the nucleophilic aspartic acid residue Asp 553 followed by the E1-like E2 elimination of the enzyme carboxylate to generate 1,5-anhydrofructose)
Natural substrates and products: (1,4-alpha-D-glucosyl)n -> 1,5-anhydro-D-fructose + (1,4-alpha-D-glucosyl)n-1 (degradation of glycogen and starch in eukaryotes)
Names used: alpha-1,4-Glucan lyase

Lundt, I.; Yu, S. 1,5-Anhydro-D-fructose: biocatalytic and chemical synthetic methods for the preparation, transformation and derivatization (2010), Carbohydr. Res., 345, 181-190.
Organisms: Gracilaria gracilis
Substrates and products: 4-nitrophenyl alpha-D-glucoside -> ?; amylopectin -> D-glucose + 1,5-anhydro-D-fructose; Glycogen -> ?; maltosaccharide -> ?; maltose -> D-glucose + 1,5-anhydro-D-fructose; the enzyme is highly specific for alpha-1,4-glucosidic bonds found in starch-type substrates and shows low or no activity towards other types of glucosidic bonds and other types of polysaccharides; starch -> 1,5-anhydro-D-fructose + ?
Inhibitors (-): 1-deoxynojirimycin; 4-chloromercuribenzoic acid; acarbose; bromoconduritol
Molecular weight: 117000 Da
Names used: Exo-alpha-1,4-glucan lyase

Rozeboom, H.J.; Yu, S.; Madrid, S.; Kalk, K.H.; Zhang, R.; Dijkstra, B.W. Crystal structure of alpha-1,4-glucan lyase, a unique glycoside hydrolase family member with a novel catalytic mechanism (2013), J. Biol. Chem., 288, 26764-26774.
Organisms: Gracilariopsis lemaneiformis
Protein: Ag111 (Q9STC1)
Crystal structure: structure contains a (beta/alpha)8-barrel catalytic domain with B and B' subdomains, an N-terminal domain N, and the C-terminal domains C and D. The N-terminal domain binds a trisaccharide. Complexes of the enzyme with acarbose and 1-dexoynojirimycin and two different covalent glycosyl-enzyme intermediates show that the aspartic acid residues Asp553 and Asp665 are the catalytic nucleophile and acid, respectively. The catalytic nucleophile is in a position to act also as a base that abstracts a proton from the C2 carbon atom of the covalently bound subsite -1 glucosyl residue

Su, H.; Dong, L.; Liu, Y. A QM/MM study of the catalytic mechanism of alpha-1,4-glucan lyase from the red seaweed Gracilariopsis lemaneiformis (2014), RSC Adv., 4, 54398 .
Organisms: Gracilariopsis lemaneiformis
Protein: Ag111 (Q9STC1)
Crystal structure: quantum mechanics/molecular mechanics study on mechanism. Residue D665 acts as an acid to protonate the glycoside oxygen, which is concerted with the cleavage of the glycoside bond. Residue D553 functions as the nucleophile to attack the anomeric carbon to form the glycosyl-enzyme intermediate. The glycosylation process follows a stepwise mechanism. The deprotonated residue D553 further acts as a catalytic base to abstract the C2-proton of the glucosyl residue. The proton abstraction in the deglycosylation/elimination step is calculated to be the rate-limiting step of the whole catalytic reaction
Names used: Ag111; alpha-1,4-glucan lyase isozyme 1